Proposed pathways contributing to the maternal syndrome of preeclampsia and the mechanism of action of antioxidants, ER chaperones, NO, and H2S donors and statins
The therapeutic potential of antioxidants, ER chaperones, NO and H2S donors, and statins for treatment of preeclampsia. Tereza Cindrova-Davies. Front Pharmacol. 2014;5:119. PMC4034700, FIGURE 1

Proposed pathways contributing to the maternal syndrome of preeclampsia and the mechanism of action of antioxidants, ER chaperones, NO, and H2S donors and statins. Deficient conversion of spiral arteries leads to fluctuations in O2 concentration and triggers ischemia-reperfusion type injury of the placenta and consequent oxidative stress and ER stress. ROS activate various stress pathways, including proapoptotic p38 and inflammatory NF-κB pathway. These pathways promote increased shedding of microparticles, anti-angionenic factors and inflammatory cytokines, which lead to development of the peripheral maternal symptoms. Antioxidants, ER chaperones, NO and H2S donors and statins all display pleitrophic effects, targeting inflammatory, stress, antioxidant pathways, as well as VEGF and NO signaling.

Possible Homo sapiens genes, matched automatically to the figure's text: VEGFB, VEGFD, PGF, MAPK14, NFKB1, VEGFC, VEGFA, MAPK12, MAPK11, MAPK13, HIF1A
